# UME6 regulon (part 6 of 7)

Organism: Saccharomyces cerevisiae S288c
Source: YEASTRACT+
Targets: 6067 genes: 421 with DNA binding evidence, 6057 with expression evidence, 411 with both
Sign: positive means that the factor raises the gene's expression

MNN2, FUR4, CHS3, CDS1, RPL4A, HMT1, PDX3, CSG2, CHS2, TIP1, BAP2, TAT1, ECM33, RPG1, TEC1, MIS1, IST2, TOK1, SCP160, PRY1, UTP18, DLS1, MRPL8, COA3, LAS21,
BNA3, NSP1, HCA4, YPR204W, YAR009C, YCR024C-B, MHF2, YBL005W-B, PCC1, YDR098C-B, YDR098C-A, YDR210C-C, YDR261C-C, YDR316W-B, YDR316W-A, YDR365W-B, YDR365W-A, LYS20, YER160C, IMP21, YEL076C-A, YER138C, YER137C-A, YER159C-A, YGR161C-D,
MIN10, YGR027W-B, YGR038C-A, SOE1, YGR038C-B, YAR010C, TLC1, YGR027W-A, YGR161C-C, YHR050W-A, YJR027W, YJR028W, DPI8, MCO6, YJR026W, YLR157C-B, YKL068W-A, LYS21, YLR035C-A, YLR157C-A, YLR227W-B, YLR227W-A, YLR256W-A, YML045W, YML039W,
YML040W, YMR045C, YSF3, YNL284C-B, YNL054W-A, KSH1, YOL103W-B, YOR142W-B, YOR142W-A, YPL257W-A, YPL257W-B, YPR158C-D, YPR137C-B, YPR137C-A, YPR158C-C, YPR158W-A, YBR012W-A, SNR44, SNR6, SUP17, YBR012W-B, YDR210C-D, YDR261C-D, YHR214C-B, YHR214C-C,
YJR029W, YML045W-A, YMR050C, YMR051C, YNL054W-B, YNCL0035C, YNCO0029C, YNCD0012W, YNCO0019W, YNCC0001C, YNCJ0002C, YNCK0005C, YNCD0023C, YNCD0020W, YNCC0009C, YNCD0003W, YNCK0003W, YNCO0011W, YNCP0016W, ADF1, PLS1, COX26, RDN5-1, RDT1, MIN9,
YPR170W-B

RNA-seq analysis - WT vs TF Under-expression (indirect evidence; PMID 37431893). Strain SK1. Condition: Mitotic, 60min: Cells were in mitotic, log-phase growth. They were grown in YPD (1% yeast extract, 2% peptone, 2% dextrose, 22.4 mg/L uracil, 80 mg/L tryptophan) for ~24 h to saturation, then back-diluted into fresh YPD to OD600 = 0.2 and grown ~3 h to log phase (OD600 ≥ 0.5). Once in log phase, β-estradiol (40 nM) was added, followed 30 min later by auxin (200 µM) at t=0min. Sampled at 60 min. Genes positively regulated (513):
YAL065C, FLO9, PHO3, LYS2, ARA1, TYR1, EHT1, GDT1, PGI1, PYC2, YBR220C, PCS60, ROT2, THI2, ARO4, SNF5, CHA1, GID7, ATG22, GFD2, LSB5, MXR2, HIS4, KCC4, STP22,
CWH43, PET18, ELO2, IMG1, THR4, YIH1, BUD31, HCM1, SED4, SRB8, CSM1, CDC39, THI13, AIM6, PTP1, SSB1, SEC31, RPL41A, DLD1, BPL1, RGT2, RPL41B, VCX1, PCL2, THI3,
IDP1, RPS29B, PRM7, BSC1, ARP2, GPD1, NTH1, SNQ2, RPL4B, PST2, KRS1, BAP3, ARO1, YCF1, MKC7, KGD2, CPR1, NUP42, MSC2, DPL1, TIM11, YPS7, TRP4, YPR1, ARO10,
EFT2, PPZ2, NHX1, MFA1, TRS31, PAC11, GNP1, HLR1, DLD3, HPA3, SIT1, PCM1, AFG1, FRD1, GLY1, SPF1, VMA3, RIP1, PXP1, CHO1, ARB1, SAH1, ACA1, FCY2, ARG56,
RNR1, ILV1, SBH1, TRP2, RPS8B, KAP123, FTR1, RAD4, PDA1, THI5, YFL051C, ACT1, WWM1, LSB3, PHO4, KAP114, MTO1, ADE57, NIF3, GCN1, TPN1, ARO2, SCS3, MET13, RPS2,
RPL7A, MNP1, LEU1, PMA1, YGR025W, ERV1, IMO32, ACB1, MUP1, ADE6, YGR079W, TOM20, YIP1, QCR9, CRH1, HIP1, TDH3, ADE3, MES1, BGL2, BIO2, VMR1, GOS1, PRS3, SOD2,
DED81, MAS2, PUT2, SRB2, FSH1, RSC30, TRM5, SAM35, SFB3, GRE3, GGA2, APE4, TOM71, SOL3, SVP26, ERG9, RPS4B, MNL1, BAT1, FLO5, AXL2, TAO3, YIL108W, XBP1, SGA1,
PRK1, ICE2, RPS24B, MMF1, MET30, CBR1, GVP36, SSM4, BAR1, PDR11, DOT5, SQT1, FLO11, LYS1, IRC24, HYR1, YJL213W, OPT1, PHO90, RPL39, TIM17, TIF2, MRS3, RNR2, RRN7,
CYR1, SPC1, ILV3, TES1, RAV1, MOG1, MIR1, ADO1, CPA2, YJR115W, TDA4, YJR124C, STR2, BAT2, DAN4, THI11, EMC3, MST1, ACP1, FAS1, RPL17A, RPS27A, AVT3, SDH3, OAC1,
APE1, CWP2, TUL1, MAE1, SPT23, RAM2, GAP1, PLN1, NAP1, RHO4, YKR070W, MTD1, PTR2, YBT1, VPS13, ENT4, GPI13, TPO1, DPS1, YEH1, PSR1, COX17, THI73, LOT6, AAT2,
SMF3, NFG1, ERG3, SHM2, FRS1, BMT6, RFU1, RPL10, FMP25, GEP5, PDC5, SLS1, STM1, ACS2, MAS1, BNA5, TOP3, THI7, CDD1, YEF3, RPS28B, YCS4, ACO1, STT4, FKS1,
NIT3, TAL1, ILV5, ADE13, VID22, STE23, CCW14, INA1, IMD3, RSC9, ERG13, NDI1, DAT1, YML108W, HMG1, SML1, CMP2, SUR7, GAL80, AMD1, TSA1, YOX1, MIX17, PLB2, PLB1,
ERG5, STV1, VBA1, UTP15, ILV2, ADE17, NCW1, POM152, SIP5, GCV2, SPG5, TOM40, YMR209C, ERG8, MRPL44, RPL20A, ZRC1, COX7, YMR262W, URA10, MRPL33, LCB1, PRC1, ADE4, ADH2,
GAS1, ADH6, THI12, EGT2, EMW1, RPS19B, RPL18B, WSC2, ERG24, ALP1, LYP1, SLA2, NAR1, LAP3, ADE12, ALG9, SSB2, YNL184C, NPR1, RPS3, TDA7, YNL165W, MFA2, MRP35, CYB5,
LEU4, SFB2, LAP2, YIP3, IDH1, PHO91, YNR014W, ACC1, RCF2, ALG12, MRPS12, DBP6, MVD1, TRM112, HOL1, YNR061C, RIB4, BSC6, HRT1, SMF1, WRS1, TRM10, ARG1, THI20, SPE2,
GSH2, GAS5, ROD1, TOM6, RPL3, ECM3, PFY1, ADE2, EFT1, IDH2, RPS28A, SER1, TUF1, WTM1, MKK1, KIN4, VPH1, MPD1, YOR302W, BIL1, PUT4, PDE2, SAM3, DIP5, FUM1,
YAH1, YPL247C, RBD2, YPL245W, FAS2, MMT2, FMP40, FLC1, THI6, TPK2, RPL7B, CDC60, GIP3, RPL5, HHO1, RPS9A, SWI1, LSP1, NTO1, ARP7, GLN1, NHP6A, UBA3, TKL1, TEF1,
MSS18, ASN1, MMS1, SEC23, QCR2, GDH3, BDH1, BOL1, PTA1, CDC19, PMT2, FUN26, ATS1, PSK1, ADE1, FLO1, YBL111C, MRX3, ALG3, RPS8A, FUI1, POL12, RIB1, ALK2, SLA1,
HTA2, FLR1, HHT1, RPL4A, PDX3, CSG2, ATP3, YRO2, ECM33, RPG1, IST2, TOK1, DLS1, MRPL8, COA3, LAS21, NUP192, YPR204W, MHF2, YBL005W-B, YDR098C-B, YDR261C-C, YDR316W-B, LYS20, YER138C,
YGR161C-D, MIN10, YGR027W-B, SOE1, YAR010C, YGR161C-C, YHR050W-A, YJR027W, YJR028W, YJR026W, LYS21, YLR227W-B, YML039W, YML040W, YNL284C-B, KSH1, YOL103W-B, YOR142W-B, YPL257W-A, YPL257W-B, YPR158C-D, YPR137C-B, YPR137C-A, YBR012W-A, AAP1,
YBR012W-B, YDR261C-D, YJR029W, YML045W-A, YMR050C, YMR051C, YNL054W-B, YPR158W-B, YNCO0011W, COX26, DPC13, MIN9, RDN5-4

RNA-seq analysis - WT vs TF Under-expression (indirect evidence; PMID 37431893). Strain SK1. Condition: Meiotic 0.5h: Cells were transitioning from premeiotic starvation into meiosis. They were grown in YPD for ~24 h to saturation, then inoculated into BYTA (1% yeast extract, 2% bacto tryptone, 1% potassium acetate, 50 mM potassium phthalate) at OD600 = 0.25 and grown 16–18 h at 30 °C to OD600 ≥ 5. Cells were then pelleted, washed with sterile water, and resuspended in SPM (2% KOAc, 0.02% raffinose, amino acid supplements, pH 7) at OD600 = 1.85, shaken at 30 °C and 275 rpm. At 0.5 h in SPM, β-estradiol (5 nM) and auxin (200 µM) were added simultaneously, followed by CuSO4 (50 µM) at 2 h to trigger IME1/4 expression and meiotic entry. Sampled at 0.5 h. Genes positively regulated (958):
YAL064W-B, VPS15, TKL2, TPS1, YBR138C, RTC2, ARA1, TBS1, EHT1, PGI1, BEM1, SDS24, PCS60, ROT2, MTC4, SDH8, APE3, MAL33, KTA1, YCL042W, AGP1, SGF29, YCP4, YCR006C, PGK1,
POL4, PMP1, BPH1, RBK1, TAF2, ACL1, ATG15, SSK22, ABP1, KIN82, HMRA2, YCR099C, EMA35, YCR101C, RDS1, AAD3, AAD4, GUD1, GYP7, HBT1, FMP45, PRR2, GLE1, RTN2, PCL9,
GLT1, SFA1, ENT1, STE7, CRD1, SRF1, VCX1, YDL124W, SNA4, ATG20, YDL085C-A, NDE2, COX9, RTK1, DIA3, GPD1, RPN4, OSH2, SLX5, MED2, NTH1, RCR2, SOK1, TRP1, GAL3,
SNQ2, REG1, ENA5, ENA2, ENA1, NRG1, TPI1, PST1, DOA4, FMP16, SNF11, TPS2, SED1, VPS41, SLU7, SPO71, ALT2, INO2, SAC6, YCF1, HPR1, EKI1, NUM1, CTH1, SAC3,
MSS4, AHA1, ADR1, GTB1, CRF1, PRP28, VHS1, CTA1, HSP78, YAP6, YDR262W, PMP3, INM2, HRQ1, SSD1, CFT1, PFU1, TFB1, RAD34, IPK1, OMS1, SWA2, SBE2, GGA1, YPR1,
ATO3, RVS167, PDR15, SIZ1, ARO80, PPM1, SSN2, HEH2, JIP4, YDR476C, PEX29, CWC21, VPS60, PKH1, PSP1, EMI2, APA2, STL1, IRC4, YEL068C, YEL067C, CAN1, PRB1, SOM1, HHY1,
PCM1, SDD1, AFG1, PAU2, TIM9, PXP1, UBC8, VAB2, SEC3, YAT2, CHO1, EDC2, SAP1, ISD11, PIC2, PET117, ICL1, RRT13, RGI1, PTP3, YER076C, TSC11, SLX8, AVT6, YER121W,
RSP5, COM2, UBP5, SPI1, BUR6, SPT2, RAD4, RPH1, AGP3, EMP47, OTU1, LAM5, RIM15, HAC1, GAT1, HSP12, ROG3, OSW7, SAP155, DUG1, SEC15, SAP4, SIP2, CHC1, YIP4,
CDC55, GTS1, MPT5, PMR1, CUP2, YIP5, AMS1, INO80, YGL140C, MRM2, PCL10, GPG1, COQ8, MLC1, TOS8, AFT1, SGF73, PKP2, SDS23, PNC1, PMC1, RPN14, STF2, SEC9, UGA1,
MTL1, THG1, IMO32, NQM1, FMP48, VHT1, GID10, YGR067C, ROM1, PIL1, CTT1, DBF2, ASK10, MDR1, GTF1, MEP1, YGR122W, YGR126W, SYF2, YGR130C, SKN1, ECL1, NAT2, GPC1, GTO1,
CHO2, PSD2, CBP4, ERG1, CRH1, TDH3, TDA10, DIE2, BNS1, SPG1, PFK1, YAP1802, MPC3, SOL4, RIE1, ENO1, GND2, YGR266W, GUT1, WSC4, RIM101, NPR3, AIM17, OPI1, APM2,
DUR3, HSE1, STP2, TDA3, MYO1, DAP2, SLT2, RRM3, HTD2, IRE1, LAM4, KSP1, RTC3, HXT1, HXT5, PAL2, GRE3, YPT35, YHR131C, IGO2, YCK1, YHR138C, SPS100, PEX28, SPO12,
LAM1, ENO2, ROF1, YHR180W, ERG9, MDM31, NVJ1, AIM46, VTH1, POT1, GUT2, ATG32, SSL2, OM45, TAO3, KGD1, AYR1, PRM5, YIL108W, SLM1, SGA1, YIL089W, AIM19, YIL059C, RGI2,
VHR1, YIL055C, YIL054W, GPP1, MMF1, MET30, CST6, EMA17, EST3, INP51, MPH1, VLD1, RPR2, YAP5, FLO11, DAL2, DAL7, DAL3, IRC24, GTT1, VTH2, YJL213W, PEX2, YJL206C, MBB1,
MNN5, CPS1, ERG20, TPK1, YJL163C, FMP33, HSP150, SNA3, IDS2, ROQ1, IRC9, YAK1, RPB4, URA2, TRK1, GZF3, PRM10, YJL107C, LSB6, BBC1, SAG1, APL1, MHO1, RAD26, MLO127,
SSC1, APS2, PTK2, TOR1, OPI3, MOG1, JSN1, SFC1, YJR096W, YJR098C, CPA2, YJR115W, ENT3, YJR128W, XPT1, IML1, BAT2, YKL222C, JEN1, STE6, MNN4, PEX1, FAT3, ASH1, COY1,
PIR1, ELF1, NNR2, MCR1, MRP8, APL2, MYO3, SSH4, YKL107W, APE1, YPF1, MTC2, CWP1, YJU2, YJU3, YKL091C, CUE2, YKL069W, YET1, FBA1, TFA1, GPX1, SKA1, SPT23, ARC19,
PRP40, UFD4, BYE1, DID4, OSH6, HEL1, YKR018C, ALY1, DAL80, GAP1, NAP1, FMP46, MRS4, GLG1, UBP11, HSU1, YLL056C, VPS13, FRA1, TPO1, ISA1, HSP104, KNS1, BPT1, COX17,
MMM1, YLR001C, THI73, NSE1, YLR030W, YLR031W, SMF3, NFG1, NRS1, SPT8, GAL2, GEP5, NYV1, HRT3, CHA4, YPS1, NHA1, PUT1, GID11, YLR152C, SHH4, APS1, IDP2, YLR177W, TFS1,
ATG26, ENT2, FRE1, MSC3, YLR236C, VPS34, IRC20, RCK2, SYM1, HAP1, YLR257W, GSY2, BOP2, DCS1, YLR297W, YHC1, ACO1, ATG39, CWC24, PEX30, TMA10, NMA1, VRP1, YLR345W, ORM2,
BUD8, VPS38, STE11, ARC18, STP3, FBP1, ATP10, SFP1, CTR3, PUN1, DCK1, TUS1, SST2, FMP27, YML131W, MSC1, NDI1, NGL3, NAB6, TSL1, YML083C, CFF1, HMG1, TCB3, COG8,
DAK1, ITT1, CYB2, GAL80, AMD1, SRC1, PSP2, PPZ1, SPT5, TRM12, GLO1, YML003W, PLB1, ADI1, SOK2, FMS1, EIS1, RCH1, SUB1, YET2, STB2, AAC1, MOT3, ISF1, YMR082C,
YMR084W, YMR085W, SEG1, YMR090W, SNO1, SNZ1, YMR103C, YPK2, PGM2, YKU80, SPG4, EUC1, FOL3, SHH3, GID8, GAT2, SIP5, RIM13, TPP1, MSS11, PAH1, ALD3, DDR48, PAI3, SIP18,
ECM5, YMR181C, YMR196W, RAD14, PFK2, YMR206W, DML1, TAF9, GAD1, GTO3, HOR7, YMR253C, URA10, PRM15, YKU70, ADH2, UBP15, TGL3, YMR315W, DIA1, YMR320W, SNO4, ERR3, MRX6, CAF120,
BOR1, GOR1, LTO1, RTC4, LAP3, YTP1, VID27, YNL208W, SPS19, GCR2, YNL195C, YNL194C, YNL193W, YGP1, ASI2, INN1, MEP2, THO2, EAF7, FYV6, DCP2, MLS1, YNL115C, MET4, YPT53,
NST1, END3, TPM1, NIS1, MLF3, MSK1, YNL058C, LAP2, YNL040W, NCE103, KTR5, SSN8, ARK1, PBI2, HEF3, IDP3, ATO2, VPS27, HUB1, SOL1, EGO4, COQ2, PET494, FPK1, MNT4,
YNR065C, YNR066C, YNR071C, PAU6, FRE7, GRE2, RTC1, HRT1, TRM13, RRI2, SKM1, SHR5, HAL9, DUF1, YOL085C, PHM7, ATG19, IRA2, INP54, CRT10, APM4, GPD2, DDR2, GAL11, OPI10,
LAG2, CMK2, PHO80, ROD1, HST3, STI1, CIN5, IRC23, VHS3, SGT1, SLD7, TGL5, TCB1, PTC5, ECM3, CMR2, PIN2, YOR105W, AZF1, RIO1, GCY1, BAG7, SIA1, RUP1, ARP8,
MDM32, PDR5, PNS1, DCS2, SYC1, GSP2, THI72, PEX27, LIP5, MCA1, AIM41, STE13, RCN2, DSC3, MCP1, HRK1, TPO4, RIM20, RDL1, MBF1, BUD7, YOR302W, CPA1, COT1, FAA1,
PYK2, PUT4, CIN1, PIP2, SCP1, ATF1, FRE5, FDH1, HSP33, ERR1, ERR2, HSP32, MDL2, DIP5, APM1, YPL257W, GAL4, IQG1, ENV7, NSL1, FAS2, USV1, CET1, GRE1, FMP40,
FLC1, TPK2, UIP4, CUP9, TRE1, ATG29, YPL162C, PRM4, YPL150W, POC4, FRK1, ISU1, ODC1, SSU1, RLM1, GCR1, YTA6, SUR1, LEE1, SGF11, SSN3, PMA2, SKS1, AEP3, LSP1,
SNF8, CIT3, PDH1, YPR003C, HAL1, ICL2, EAF3, ATH1, YOP1, CSR2, GLN1, PUF2, UBA3, DIB1, MDM36, YPR089W, SNT309, GLD1, CTR1, MEP3, NCE102, PIN3, GPH1, ORC4, GDB1,
OPT2, YPR195C, SNR82, BDH2, BDH1, GPB2, GEM1, FUN19, FRT2, PSK1, SWC3, BUD14, KIN3, UIP3, YAT1, PKC1, SSA3, AAR2, UBP13, PIN4, EDE1, YBL029C-A, PEP1, SLA1, ECM15,
RCR1, UGA2, YBR013C, GRX7, GAL7, GAL10, GAL1, ETR1, CHS2, TCM62, ZTA1, REG2, MRX18, AKL1, CNM1, ECM2, NRG2, TIP1, TEC1, YBR085C-A, IST2, TOK1, TAX4, IML2, MHP1,
NFT1, YAR009C, YCL019W, YDR034C-D, YBL005W-B, YDR034C-C, YDR098C-B, YDR098C-A, YDR210C-C, YDR210W-A, CSH1, YDR261C-C, YDR316W-B, YDR316W-A, YDR365W-B, YDR365W-A, YER160C, YER053C-A, YER138C, YER137C-A, YER159C-A, YFL002W-A, YGR161C-D, YGR027W-B, YGR038C-A,
YGR038C-B, YAR010C, YGR027W-A, YGR121W-A, YGR161C-C, RUF5-2, YHR007C-A, NBL1, YJR027W, YJR028W, MCO6, YJR026W, YLR157C-B, YKL096C-B, YLR035C-A, YLR157C-A, YLR227W-B, YLR227W-A, YLR256W-A, DPA10, YLR410W-A, YML045W, YMR001C-A, YML039W, YML040W,
YMR045C, YSF3, YMR175W-A, MIN3, CMC4, YNL284C-B, YNL054W-A, YOL103W-B, YOL103W-A, YOR142W-B, YOR142W-A, YOR192C-A, YOR343W-B, YOR316C-A, YOR343W-A, YOR376W-A, YPL257W-A, IMT4, YPL257W-B, YPR158C-D, YPR137C-B, YPR137C-A, YPR158C-C, YPR158W-A, YBR012W-A,
MNC1, YJL077W-B, YBR012W-B, YCL020W, YDR210C-D, YDR210W-B, YDR261C-D, YDR261W-A, YDR261W-B, YFL002W-B, YGR161W-A, YGR161W-B, YHR214C-B, YHR214C-C, YJR029W, YLR410W-B, YML045W-A, YMR050C, YMR051C, YNL054W-B, YOR192C-B, YPR158W-B, SRG1, MIN6, YBL100W-A,
YBL100W-B, PWR1, YCL048W-A, YJL077W-A, DPC7, YPR145C-A, RUF5-1, YJR107C-A

RNA-seq analysis - WT vs TF Under-expression (indirect evidence; PMID 37431893). Strain SK1. Condition: Meiotic 2h: Cells were transitioning from premeiotic starvation into meiosis. They were grown in YPD for ~24 h to saturation, then inoculated into BYTA (1% yeast extract, 2% bacto tryptone, 1% potassium acetate, 50 mM potassium phthalate) at OD600 = 0.25 and grown 16–18 h at 30 °C to OD600 ≥ 5. Cells were then pelleted, washed with sterile water, and resuspended in SPM (2% KOAc, 0.02% raffinose, amino acid supplements, pH 7) at OD600 = 1.85, shaken at 30 °C and 275 rpm. At 0.5 h in SPM, β-estradiol (5 nM) and auxin (200 µM) were added simultaneously, followed by CuSO4 (50 µM) at 2 h to trigger IME1/4 expression and meiotic entry. Sampled at 2 h. Genes negatively regulated (726):
YBR090C, TIM12, PHO5, RXT2, YBR096W, SND3, YSA1, MUD1, TFC1, SHE3, CKS1, YBR138C, MRPS9, YSW1, APD1, IFA38, ARL1, NPL4, SEC66, UMP1, DTR1, YBR184W, LDH1, FTH1, PBP2,
PRP5, SPO23, SRB6, SAF1, MRPL27, SNF5, PHO89, HMLALPHA1, KAR4, SPS22, MGR1, PDI1, YCL021W-A, RER1, CDC10, CIT2, PET18, MAK31, MATALPHA1, RRT12, IMG2, CDC39, CDC50, MFG1, OST4,
PTP1, SHS1, CWC2, NUS1, ARF1, YDL186W, INH1, CDC36, MSH5, RPN5, RDI1, CDC53, HNT1, IWR1, YDL114W, TMA17, QRI1, GET3, RPN6, BDF2, COX9, UBC9, RAD59, ERP3, CDC7,
YDL012C, APC11, RPT2, PTC1, ATP16, MAF1, KCS1, RSM10, YDR042C, UBC5, YDR061W, PAA1, VTC5, ILT1, UBC13, BMH2, PDS1, FIN1, TAF12, TAF10, CDC37, NGG1, UBC1, UPS3, VPS64,
SPC19, RAV2, TCP1, SPR28, MFB1, HTB1, HTA1, MRPL7, PEX5, TRS23, SWM1, HEL2, DON1, RNH202, PHM6, ZIP1, HDA2, MHR1, HIM1, MCM21, YFT2, DAD4, YCG1, UBX5, MSN5,
SVF1, SPC110, SEM1, FRQ1, ARH1, NKP1, MUS81, RPT3, DIT2, DIT1, CAD1, NPL3, LRS4, YDR444W, ECM11, PPN1, TSA2, MZM1, SEC20, LCD1, PLM2, SMT3, SDH7, SLF1, SPS2,
SPS1, FIT1, CIN8, YEF1, RAD23, YEL023C, NPP2, YER010C, TIR1, PRE1, RPN3, PRO3, YAT2, GAL83, ZRG8, CAJ1, RSM18, PCL6, VTC1, YOS1, SER3, LDM1, AIM11, PUP3, RTT105,
MAM1, LSM4, DDI1, SPT15, GCG1, TMT1, PDA1, SNZ3, FMP32, FET5, YFL040W, TUB2, LPD1, GNA1, YFL012W, VTC2, YPI1, RPN11, UBP6, DCV1, YFR012W-A, ATG18, PES4, CDC14, RRT5,
KEG1, PRE4, RPN12, COS12, YGL262W, DOC1, CSE1, KIP3, SKI8, YPT32, SIP2, IME4, SUT1, YGL159W, RCK1, PEX14, TIP20, HUL5, YGL138C, CEG1, SOH1, SRM1, SPC105, NBP35, MAD1,
GUP1, YGL081W, MPC1, MNP1, GEP7, MST27, RPT6, ALG13, HEM2, HOP2, SCL1, MPO1, SWC4, SNU71, YGR017W, YGR035C, ACB1, UFD1, MCO32, SPR3, MRP13, PRP31, PCP1, VMA21, YGR117C,
PHB1, PRE9, ECL1, MTR3, OKP1, TIM13, CIR1, MRPL9, AMA1, PHB2, MIC26, YAP1802, CPD1, PUP2, TNA1, YGR273C, RNH70, SBP1, SPO11, YHL012W, YHL008C, NEM1, SPO13, YSC83, RPN1,
RRF1, GIC1, PTC7, SAE3, YNG2, BIG1, CDC12, COX23, LSM12, NDT80, ANS1, YHS7, IGO2, SPL2, YHR140W, CRP1, SPO16, YAP1801, DNA2, CDC23, ATG7, FMO1, RGD3, SSP1, PFS1,
RPN10, FLO5, PHO12, CCT2, TPM2, RPN2, SPO22, HOP1, ARC15, ULP2, EMC5, VID28, NAS2, INA22, MND2, YJL218W, YJL193W, PFD1, ATG27, RFA3, FAR1, VPS35, GLG2, PBS2, CCT7,
IME2, APS3, VTC4, CCT8, COX16, PRE3, SUI2, REC107, LSM8, BNA1, PET191, YJR056C, CCT5, RFC2, STE18, EMC2, YJR096W, YJR098C, YUH1, ILM1, AAD10, DOA1, YKT6, MIA40, PXA2,
RCN1, SRP102, RPT1, TGL1, OCT1, SBA1, HOT13, LHS1, OSI1, YKL069W, CSE4, ELM1, SPC42, VPS24, CDC16, CAP1, MRP17, VPS1, YKR005C, MRPL13, TOF2, MIC60, NTR2, RQT4, DID2,
SPC34, HFL1, RHO4, MLP1, YLL053C, SPO75, RTT109, DNM1, PAM18, IRC25, AFB1, TRX1, STU2, OSW2, ARP6, GIS3, IOC2, YLR108C, CLF1, YLR126C, SLX4, TIS11, PCD1, MAS1, UPS2,
VTA1, HCR1, YKE2, HMX1, CLB4, CRR1, CDC42, RED1, BOP2, MCM5, ECI1, NNT1, MEC3, SEC72, ATP14, CDA1, CDA2, CDC3, REC102, MID2, NUP2, SPO77, CIS1, NMD4, STP3,
CTF3, REH1, CST9, BDF1, SEI1, RPN13, DIF1, LSM3, SEC39, ERG13, TUB3, CUE4, PRE8, TUB1, BET5, ORC1, TEM1, PIF1, PRM6, RRN11, VPS71, CGI121, RAD52, RCF1, YML6,
GLO1, YPT7, MVP1, CLU1, SPO20, PEX9, FMS1, CSI1, RSF1, SUB1, FAR3, SAM37, UBX4, ABF2, YTA12, MTG1, MUB1, SRT1, MGR3, STO1, SAS2, ERG29, RIM11, FDO1, LDO16,
AIM36, FPY1, SGS1, ICY1, VTI1, CIK1, INP1, MGL2, SCJ1, MRE11, FUS2, TRI1, RNA1, CUS1, RCE1, YME2, PRE5, SNZ2, AAD14, HXT14, ZIM17, RFC3, MRPL10, WSC2, PRM1,
PIK1, IST1, ATX1, RAD50, YNL234W, CNM67, SSU72, PEX17, MRX7, MER1, RTT106, SPS18, PBR1, MRPL22, CUZ1, PGA2, LSM7, TEP1, SPC98, NMA111, YNL092W, RHO2, TOP2, SAL1, SWS2,
RNH201, YDJ1, HHT2, HHF2, SAM50, YNL011C, PET8, CIT1, NRM1, MRPL50, HUB1, RSM19, BRE5, YNR064C, ZPS1, GAS4, ZEO1, INO4, ITR2, TPT1, SDD3, SPO21, HST1, AIM39, SPE2,
RRT8, PRE6, IRC10, HRD1, HTZ1, PLB3, SGT2, TIR2, YOR015W, YOR019W, HST3, CKB2, RSB1, YNG1, NRT1, SGO1, RTS2, BUD21, YVC1, ARF3, RPT5, RTC5, UBP2, ADE2, LSC1,
MRPL23, ISN1, PUP1, PET123, DDP1, GET4, MPC54, SPR1, SLK19, BFR1, NPT1, SPR2, RCN2, ISU2, DFR1, HES1, SSP2, APC5, SEC63, OSW1, RPT4, RPN8, FSF1, RFM1, MUM3,
SPS4, REV1, MNE1, PRE10, YOR365C, RAD17, GDH1, KEL3, FUM1, BBP1, VIK1, HUT1, HSP82, RVB2, ALG5, IPL1, YIG1, CSM4, DDC1, MF(ALPHA)1, MRN1, CBC2, BEM4, PRM4, RRD2,
PXA1, ODC1, SPO19, HHO1, SPC29, TFB2, YPL113C, GDE1, INA17, SEN54, BTS1, GRX5, ARL3, MNN9, SRL4, SMA1, VTC3, CTF19, TAF3, RET3, TFC8, HAT1, CIT3, ICL2, ATP20,
ARP7, TIF5, MCM16, MSF1, NHP6A, SMK1, JID1, ISA2, SPE3, LTP1, PRE2, YTH1, RPN7, YLH47, SCD6, TOM5, TAZ1, KAR3, SUE1, MRP2, AQY1, SNR161, MTW1, LTE1, LDS1,
PHO11, MIX23, SFT2, BNA4, SCS22, KIP1, CMC2, SHP1, PTC3, ECM13, PRE7, SHE1, PIM1, HTA2, NTH2, HHF1, HHT1, SCO2, EDS1, FIG1, YBR053C, MUM2, TSC3, YBR062C, RDH54,
ECM8, YBR085C-A, RFC5, SRS2, ARP4, YJL070C, IKS1, LOG1, IRC8, LOH1, IRC18, SNX4, KAR2, BET4, PCC1, GIP2, VMA9, MIP6, MCO10, YPL119C-A, YLR412C-A, YOR034C-A, RUF21, WIP1, YDL007C-A,
YEL009C-A

RNA-seq analysis - WT vs TF Under-expression (indirect evidence; PMID 37431893). Strain SK1. Condition: Mitotic, 60min: Cells were in mitotic, log-phase growth. They were grown in YPD (1% yeast extract, 2% peptone, 2% dextrose, 22.4 mg/L uracil, 80 mg/L tryptophan) for ~24 h to saturation, then back-diluted into fresh YPD to OD600 = 0.2 and grown ~3 h to log phase (OD600 ≥ 0.5). Once in log phase, β-estradiol (40 nM) was added, followed 30 min later by auxin (200 µM) at t=0min. Sampled at 60 min. Genes negatively regulated (604):
TIM12, FES1, RAD16, TKL2, MEC1, SUP45, AMN1, SEC66, YBR184W, PCH2, RPS9B, AME1, HPC2, DAD3, RIB5, POP4, SHG1, PAF1, DUG2, MRPL27, YBR284W, PCA1, COS2, FYV5, MIC10,
SRO9, GRX1, CDC10, MRPL32, ADY2, POL4, BUD5, TVS1, IMG2, CDC50, OCA4, HMRA1, COS7, ADY3, RRI1, UGA4, NHP2, HEM3, RPL35A, GID12, ENT1, MSH5, SAS10, RPC53, RPN5,
RPL35B, STF1, IWR1, BUG1, SRP14, LUC7, YDL085C-A, NDE2, BRE1, BDF2, PEX19, GRX6, NHP10, NSI1, NRG1, DET1, PST1, EMC10, TGL2, DOS2, PPH3, TFB5, AFR1, SSS1, GRX3,
TMA64, CWC15, SEC5, CDC37, HSP42, NGG1, SCC2, SAS4, UME6, MFB1, CTA1, SWM1, DON1, ZIP1, HDA2, YDR344C, SPC110, EAF1, SEM1, UBA2, IAT4, DYN2, ECM11, PPN1, TSA2,
TFB3, SPP41, TLG1, PRP3, VPS72, MZM1, GMC1, SMT3, FPR2, SPS1, IRC4, PRB1, MTC7, YEL025C, GIM4, NOP16, FAA2, CHZ1, MXR1, MEI4, ISD11, HMF1, YOS1, MRX1, AIM10,
SSA4, LSM4, RPL23B, GLO3, DSE1, YER134C, MAG1, LSM5, SPT2, BMH1, DMC1, COS4, FMP32, SMC1, SEC4, MSH4, SPB4, LOC1, YPI1, MIC19, AIP5, IGD1, YFR018C, CSS2, VEL1,
HFM1, RMR1, ZIP2, RTF1, TAN1, EDC1, POX1, KEX1, MCM6, HOS2, STR3, MND1, ATG1, BUD13, PEX14, ARC1, VPS73, USE1, VPS45, MAD1, YGL081W, MPS2, SGF73, PYC1, DUO1,
ERV14, PNC1, HOP2, MCY1, SNU71, YGR017W, RPS25A, MCO32, UPF3, MRPL25, SLX9, NOP7, VMA21, CLB1, DAM1, FHN1, PHB1, PRE9, CBF2, BTN2, NAT2, RPL24B, YGR153W, CHO2, RTS3,
OKP1, TFG1, XKS1, FYV8, TRX2, RSM27, AMA1, GCN5, HUA1, EFG1, COS6, COS8, RIM4, YHL012W, ETP1, STP2, SPO13, RPS27B, MYO1, NEL1, VMA22, SAE3, RPF1, LSM12, NDT80,
IGO2, NSG1, WSS1, YHR138C, RPL42B, DSE2, CRP1, SPO16, REC104, UTP9, SMN1, IMA3, MLP2, NDC80, TPM2, RRT14, STH1, QDR2, HOS4, COX5B, SPO22, HOP1, ULP2, EMC5, INA22,
MGA2, INO1, RPA34, RPB4, MTC1, IME2, SET4, GSM1, MEF2, MRPL49, POL31, MHO1, BNA1, PET191, HUL4, YJR056C, STE18, SFC1, YUH1, ILM1, SGM1, COS5, COS9, JEN1, MNN4,
YKT6, CNB1, EBP2, MRP8, MRPL31, SRP21, SBA1, RAD27, MDH1, HOT13, RRP14, SMY1, LHS1, STB6, YNK1, MNR2, MDM35, CSE4, YKL033W-A, TFA1, SKA1, PUT3, AUR1, MRP17, MET14,
PAP1, YKR005C, FOX2, TOF2, YPT52, RQT4, LAS1, ECM4, DAD2, MLP1, RNP1, UBI4, RRT7, COX19, RLP24, UBR2, SNF7, YLR031W, RPL22A, NYV1, KIN2, APC9, NHA1, PCD1, RPS31,
TOS4, NOP56, YKE2, RSA3, ADY4, YLR257W, LCB5, VPS63, YPT6, RED1, CMG1, PIG1, SMD2, RPS30A, IMH1, CDC3, TMA10, REC102, CHS5, RPS25B, RPL26A, YLR345W, CIS1, REH1, RPS29A,
BDF1, RPL31B, PUN1, VPS36, CAR2, LSM3, GMC2, FPR4, YLR460C, COS3, VAN1, RPM2, BET5, RPL6A, COG8, SPC2, YML053C, CAT2, RCF1, PSP2, YPT7, MVP1, PEX9, RSF1, SUB1,
IOC4, FAR3, AAC1, PDS5, YMR085W, MUB1, SRT1, YMR114C, SAS2, ECM16, JLP2, REC114, ERG29, GAT2, PSO2, FDO1, HSC82, MRPL24, CIK1, HFA1, ESC1, RPS10B, COA6, GTO3, HOR7,
GFD1, CAT8, FKS3, DIA1, COS1, KRI1, MRPS18, CUS2, BNI1, BSC4, IST1, RAD50, JJJ1, IES2, MER1, SLZ1, YNL190W, MRPL19, RHO5, RPL42A, IGO1, CUZ1, RPC31, PGA2, ALF1,
EAF7, FYV6, TEP1, NOP15, INP52, RPS7B, NST1, RHO2, APJ1, ARP5, SNI445, BCL1, SIW14, SPO1, LRO1, ARE2, MPP6, RSM19, BRE5, IMA2, PSF3, CTR9, YOL131W, MSB4, INO4,
YOL107W, NDJ1, IZH4, PKH2, PHM7, AIM39, CMK2, MDM12, YSP3, UTP23, IRC23, ETT1, YNG1, UFE1, RTS2, VPS21, CRC1, VAM3, TRS33, LEO1, YOR131C, BAG7, SIA1, SME1, MED4,
MPC54, RPS30B, TOA1, SLK19, ODC2, RPL33B, ABP140, CDC31, RPN8, RBL2, CAF20, RRP36, SNF2, ISW2, RRG7, SNU66, NOP58, MYO2, YOR338W, TYE7, REV1, MNE1, MEK1, ALD4, YOR385W,
YOR387C, HSP82, SUI3, VMA11, USV1, IPL1, YIG1, CTI6, PPQ1, NIP100, BEM4, PET20, PXA1, NOP53, MEI5, DBP1, MRP51, IDI1, CAR1, SSE1, YPL077C, UBP16, ULP1, VTC3, IRC15,
RQC2, CIT3, HAL1, ICL2, REC8, YPR027C, CSR2, MAK3, FCY1, LTP1, RDS3, RPL11A, YTH1, CLB2, RRP15, SUE1, CUR1, TIF3, HDA3, OPT2, YPR195C, COX1, AI2, AI3, AI4,
AI5_ALPHA, HED1, SNR84, SNR86, PEX22, ACS1, MTW1, POP5, ERP2, SSA1, MIX23, RTG3, RPL23A, HOI1, ATG8, PRX1, KIP1, CMC2, STU1, LSM2, ACH1, RRN6, ECM15, MUM2, UBC4,
YBR085C-A, SIP4, ARG3, ALY2, TAX4, CHM7, SDH9, SNX4, YDR182W-A, SNR17A, SNR190, YHR007C-A, LSO1, YLR285C-A, DPA10, NME1, YLR342W-A, YMR230W-A, ITS1-1, YOR376W-A, LSR1, 21S_RRNa, SNR64, SNR8, RPR1,
SCR1, RUF21, WIP1, YPR145C-A

RNA-seq analysis - WT vs TF Under-expression (indirect evidence; PMID 37431893). Strain SK1. Condition: Meiotic 3h: Cells were transitioning from premeiotic starvation into meiosis. They were grown in YPD for ~24 h to saturation, then inoculated into BYTA (1% yeast extract, 2% bacto tryptone, 1% potassium acetate, 50 mM potassium phthalate) at OD600 = 0.25 and grown 16–18 h at 30 °C to OD600 ≥ 5. Cells were then pelleted, washed with sterile water, and resuspended in SPM (2% KOAc, 0.02% raffinose, amino acid supplements, pH 7) at OD600 = 1.85, shaken at 30 °C and 275 rpm. At 0.5 h in SPM, β-estradiol (5 nM) and auxin (200 µM) were added simultaneously, followed by CuSO4 (50 µM) at 2 h to trigger IME1/4 expression and meiotic entry. Sampled at 3 h. Genes negatively regulated (55):
PHO5, GIT1, UGA4, LUC7, ILT1, HXT7, HXT6, HXT3, HPT1, PHO8, GPP2, VTC1, DSD1, RCK1, ARI1, YGL039W, PAU12, ECM29, PHO12, QDR2, TIR3, IMA4, YJL213W, INO1, VTC4,
PUT3, THI73, YLR030W, YLR031W, ARP6, THI7, CIS1, ALD2, ICY1, GTO3, KTR5, EFM6, MVD1, IMA2, PLB3, YSP3, ATX2, HES1, PAU21, GDE1, RRG8, ACS1, PHO11, SIP4, YAR010C,
YLR157C-A, YLR256W-A, YOL103W-A, YPL119C-A, YLR157W-E

RNA-seq analysis - WT vs TF Under-expression (indirect evidence; PMID 37431893). Strain SK1. Condition: Meiotic 4.5h: Cells were transitioning from premeiotic starvation into meiosis. They were grown in YPD for ~24 h to saturation, then inoculated into BYTA (1% yeast extract, 2% bacto tryptone, 1% potassium acetate, 50 mM potassium phthalate) at OD600 = 0.25 and grown 16–18 h at 30 °C to OD600 ≥ 5. Cells were then pelleted, washed with sterile water, and resuspended in SPM (2% KOAc, 0.02% raffinose, amino acid supplements, pH 7) at OD600 = 1.85, shaken at 30 °C and 275 rpm. At 0.5 h in SPM, β-estradiol (5 nM) and auxin (200 µM) were added simultaneously, followed by CuSO4 (50 µM) at 2 h to trigger IME1/4 expression and meiotic entry. Sampled at 4.5 h. Genes negatively regulated (68):
PHO5, AAG1, PHO89, GFD2, GIT1, SYO1, RPS29B, PRM7, BSC1, MAF1, PHM6, RMT2, FCY22, VTC1, SNZ3, YFL051C, PRP43, SDA1, PXR1, PRS3, SSF1, HXT4, SPL2, DBP8, RIX1,
PHO12, YVH1, ALB1, PHO86, VTC4, CWP2, DHR2, TMA19, RPS21A, YLL053C, RFU1, RPS30A, YLR363W-A, COX8, PHO84, RPS17A, YML018C, HXT2, ASC1, ICY1, YNL162W-A, DBP2, EFM6, FRE4, REX4,
YOR012W, RPB8, RRG7, AMF1, FIT2, VTC3, RRP12, TIF6, PHO11, YBL028C, MIN10, YGL188C-A, SNR7-S, SNR71, YNCD0023C, ADF1, MIN9, YNCL0039W

RNA-seq analysis - WT vs TF Under-expression (indirect evidence; PMID 37431893). Strain SK1. Condition: Meiotic 0.5h: Cells were transitioning from premeiotic starvation into meiosis. They were grown in YPD for ~24 h to saturation, then inoculated into BYTA (1% yeast extract, 2% bacto tryptone, 1% potassium acetate, 50 mM potassium phthalate) at OD600 = 0.25 and grown 16–18 h at 30 °C to OD600 ≥ 5. Cells were then pelleted, washed with sterile water, and resuspended in SPM (2% KOAc, 0.02% raffinose, amino acid supplements, pH 7) at OD600 = 1.85, shaken at 30 °C and 275 rpm. At 0.5 h in SPM, β-estradiol (5 nM) and auxin (200 µM) were added simultaneously, followed by CuSO4 (50 µM) at 2 h to trigger IME1/4 expression and meiotic entry. Sampled at 0.5 h. Genes negatively regulated (619):
YBR096W, MMS4, SND3, MUD1, IFA38, CDC28, SEC66, DTR1, YBR184W, MBA1, PCH2, GDT1, MSI1, KTR3, FTH1, PBP2, DAD3, ALG7, ISW1, RRT2, SPO23, MRPS5, DUT1, POP4, RIF1,
DPB3, DUG2, MRPL27, APM3, SNF5, MRC1, PRD1, KAR4, PDI1, KCC4, YCL021W-A, RER1, RIM1, ELO2, HCM1, RAD18, GIT1, SHS1, DTD1, YDL211C, MGT1, ASF2, NUS1, CDC9, CMR1,
CLB3, MSH5, COP1, RDI1, YDL114W, NSE4, QRI1, POL3, DUN1, GET3, SNU23, PMT1, PMT5, UBC9, MCH1, SLC1, NAT1, PUS9, ERP3, CDC7, APC11, MCD1, MAF1, PSF1, YDR042C,
DBF4, SHU2, SSS1, MSH6, PDS1, MRX14, SCC2, PLP1, SLY1, SPR28, HTB1, HTA1, SEC26, DIN7, DON1, RNH202, PHM6, ZIP1, SUR2, GPI11, PMT7, GPI8, MRX8, PAL1, TRR1,
SPC110, PHO92, RPT3, URH1, DIT1, RPN9, THI74, DOT1, YDR444W, ECM11, DIG2, PAC11, IZH1, PLM2, LPP1, SMT3, SLF1, EUG1, HSP31, YEL075C, HPA3, AVT2, FRD1, GDA1, RAD23,
MCM3, GEA2, WBP1, PMI40, BIM1, MEI4, FCY21, RNR1, AIM10, SBH1, RAD51, MAM1, SWI4, LSM4, TMN3, SHO1, PMD1, LSM5, PEA2, OXA1, DMC1, SNZ3, SEC53, TUB2, RPO41,
YFL012W, SMC1, MSH4, DCV1, YFR012W-A, PES4, ULI1, ECO1, SMC2, ERJ5, KEG1, CNN1, RET2, COS12, YGL262W, ZIP2, KAP114, CSE1, OST5, VRG4, SKI8, YPT32, SPT16, MCM6, EMP24,
MND1, BUD13, SPO74, SCS3, SRM1, PAN2, YGL081W, MPS2, ALG2, DUO1, OLE1, HOP2, CWH41, STT3, ERG4, MCY1, EAT1, YGR026W, RPL26B, CAX4, ORM1, BUD9, TFC4, MCO32, SPR3,
MRP13, TEL2, PCP1, CLB6, FHN1, CCM1, RSR1, YIP1, TIM13, BUB1, YPP1, PMT6, MRPL9, TOS2, AMA1, SMI1, MIC26, MTM1, RNH70, CAB4, BIO2, YHL049C, ECM34, YHL042W, GOS1,
YHL026C, RIM4, SPO11, OTU2, LAG1, TCD1, GPA1, SPO13, RRF1, PTC7, SAE3, HXT4, ORC6, SET1, LSM12, YHS7, ARP1, NSG1, CHS7, DCD1, SKG6, SPO16, RTT107, REC104, CDC23,
SPC97, GND1, SSP1, GPI16, BNR1, PAN6, CCT2, FLX1, CSM2, SEC28, SPO22, HOP1, MAM33, ULP2, IRR1, PRI1, MSL1, MGA2, YJL218W, IMA5, SWE1, RBH1, PFD1, KRE9, RFA3,
ASG7, PIR5, TIM17, PBS2, YJL118W, ASF1, IME2, PHS1, BCK1, OST1, POL31, BNA1, RBH2, POL32, YJR056C, CDC8, RFC2, ILM1, PMT4, MGM101, COS9, YRA2, STE3, MCD4, SRP102,
SRP21, PRR1, RAD27, SLD2, GFA1, HSL1, BUD2, MIF2, LHS1, OSI1, YKL070W, DCW1, PRI2, SPC42, LAC1, VPS1, YKR005C, SPC34, MSA2, DAD2, OMA1, PXL1, RNP1, RRT7, HIF1,
SPA2, SPO75, RTT109, MEU1, YEH2, RAD5, AFB1, MLO50, RFU1, FMP25, BOS1, GAA1, KIN2, CDC45, PCD1, RNH203, TOS4, MDL1, TUB4, CDC123, EST1, TOP3, TMA7, RED1, MCM5,
SEC72, SPH1, CDC3, EST2, YLR326W, REC102, JIP3, GAS2, RPS22B, ELO3, SEC61, CTF3, NAM2, SMC6, VAC14, CST9, SEI1, UTP21, INA1, DIF1, LSM3, MRPL4, GMC2, HMG2, GAB1,
YLR462W, YML122C, ZDS2, CAC2, PRE8, TUB1, POB3, SMA2, PIF1, OGG1, HUG1, SPC2, RRN11, CGI121, UNG1, ERV25, PLB2, SPO20, UBC7, TAP42, CSM3, PDS5, CTF18, SRT1, SAS2,
REC114, LDO16, MMT1, SPT21, SCJ1, ADG3, FCP1, ATR2, GOT1, LCB1, FKS3, ABH1, RFA2, ZIM17, STB1, TOS6, RFC3, TOF1, YIF1, POL2, ORC5, BNI4, CNM67, SQS1, MER1,
RTT106, PSY2, SLZ1, KAR1, MRPL19, PBR1, BNI5, IBD2, YNL162W-A, CUZ1, LSM7, MFA2, INP52, POL1, TOP2, PMS1, RNH201, HHT2, HHF2, SPO1, ARE2, ATP23, MPP6, PPG1, PDR18,
CSS3, DCP1, PSF3, GAS4, ALR1, NDJ1, ITR2, TPT1, IZH4, RFC4, MSH2, YOL057W, SMC5, MSE1, SIL1, YOL024W, ESC8, PFA4, IZH2, TSR3, AUS1, ERP4, PET127, HMS1, EXO1,
ALG8, NRT1, CDC21, RTS2, BUD21, OST3, KTR1, OST2, TFC7, TRS33, YOR131C, ELG1, PUP1, SWT1, MED4, MPC54, SLK19, BFR1, STE4, HES1, NAT5, SEC63, RPT4, YOR283W, HUA2,
MPD1, BIL1, PMT3, MYO2, MNE1, MEK1, RAD17, AMF1, FEX1, ACM1, BBP1, CIN2, ALG5, SAR1, IPL1, RKM1, HRR25, DDC1, PRM3, MF(ALPHA)1, MRN1, RTT10, OYE3, SET6, MLH3,
BEM4, RAD53, SPO19, TAF14, HHO1, SPC29, TFB2, MEI5, BEM3, MNN9, SRL4, SMA1, CIP1, RET3, CHL1, REC8, RLF2, YPR027C, ERV2, ARO7, HOS1, YPR071W, PRE2, RPN7, CLB5,
AXL1, YLH47, CTF4, KAR3, VPS4, CSA1, DPB2, DPM1, YPR202W, YPR203W, HED1, ATP6, YAL037W, MTW1, LTE1, PMT2, ERP2, ERP1, RFA1, SEN34, PHO11, MIX23, SRO77, KIP1, POL12,
STU1, RRN6, LAA2, ALK2, HTA2, HTB2, HHF1, HHT1, FAT1, CST26, TSC3, ALG14, HSP26, RDH54, ECM8, RFC5, POL30, GWT1, EXO70, PRY1, SMC3, JEM1, LOG1, LOH1, IRC18,
KAR2, PCC1, SNR19, YEL076C, YEL076C-A, SNR17A, TLC1, LSO1, YOL097W-A, MIP6, YPL152W-A, LSR1, YAL037C-A, SNR4, ICR1, YDL007C-A, YEL009C-A, MIN9, RDN58-1

RNA-seq analysis - WT vs TF Under-expression (indirect evidence; PMID 37431893). Strain SK1. Condition: Mitotic, 15min: Cells were in mitotic, log-phase growth. They were grown in YPD (1% yeast extract, 2% peptone, 2% dextrose, 22.4 mg/L uracil, 80 mg/L tryptophan) for ~24 h to saturation, then back-diluted into fresh YPD to OD600 = 0.2 and grown ~3 h to log phase (OD600 ≥ 0.5). Once in log phase, β-estradiol (40 nM) was added, followed 30 min later by auxin (200 µM) at t=0min. Sampled at 15 min. Genes negatively regulated (1004):
MMS4, FES1, SIF2, RAD16, CBP6, TFC1, MEC1, SUP45, MRPS9, SSE2, NPL4, SEC66, RPS6B, YBR184W, PCH2, RPS9B, AIM4, KTR4, KTR3, HPC2, ATG12, OM14, DAD3, PRP5, RIB5,
POP4, SHG1, PAF1, DUG2, MRPL27, YBR284W, APM3, PCA1, MRC1, FYV5, MIC10, PRD1, PEX34, APA1, GRX1, CDC10, MRPL32, RVS161, ADY2, ADP1, POL4, RIM1, RBK1, BUD5, IMG2,
YCR090C, CDC50, OCA4, HMRA2, HMRA1, COS7, ADY3, YPD1, SHS1, RRI1, GDH2, UGA4, HEM3, MGT1, NUS1, MRX19, GID12, UGX2, MSH5, SAS10, RPC53, ATG9, RPN5, RPL35B, RDI1,
IWR1, QRI7, BUG1, SRP14, NUR1, YDL085C-A, SUB2, RPL31A, BRE1, AHK1, BDF2, PEX19, RAD59, USO1, PSA1, MRP10, MTF2, RPN4, ERP3, GRX6, RPT2, MED2, MCD1, NHP10, RMD1,
SES1, NSI1, VPS54, REG1, LYS14, ARO3, NRG1, DET1, DBF4, PST1, EMC10, YOS9, TGL2, RRG1, OCA6, DOS2, PAA1, PPH3, PET100, TFB5, VPS41, AFR1, SSS1, RRP1, SLU7,
MSH6, GRX3, PDS1, MRX14, TMA64, APC4, TAF12, SWI5, SSY1, NBP2, CWC15, SEC5, CDC37, HSP42, RSM24, NGG1, SCC2, SAS4, REF2, UME6, UPC2, MFB1, YDR222W, PCF11, PEX5,
YDR248C, CTA1, RKM4, HSP78, MSW1, DON1, ZIP1, RTT103, SRP101, HDA2, SRB7, SUM1, SSF2, OMS1, MCM21, MRPL35, PEP7, SWR1, MRPS28, SPC110, CNL1, GGA1, EAF1, SEM1, KEI1,

Systematic name: YDR207C
Product: DNA-binding transcriptional regulator UME6
